Reaction: sn-Glycerol 3-phosphate + Oleoyl-[acyl-carrier protein] <-> Holo-[acyl-carrier protein] + 1-Oleoylglycerol 3-phosphate (SABIO-RK)

Cucurbita moschata: glycerol-3-phosphate O-acyltransferase (EC 2.3.1.15).
  - sn-Glycerol 3-phosphate + Oleoyl-[acyl-carrier protein] => Holo-[acyl-carrier protein] + 1-Oleoylglycerol 3-phosphate; rate law Michaelis-Menten; recombinant; pH 8; concentration(Oleoyl-[acyl-carrier protein]) 0 to 1e-05 M, Vmax 3.3e-06 mol s^-1 g^-1, Km(Oleoyl-[acyl-carrier protein]) 3.01e-06 M, concentration(sn-Glycerol 3-phosphate) 0.02 M
  - sn-Glycerol 3-phosphate + Oleoyl-[acyl-carrier protein] => 1-Oleoylglycerol 3-phosphate + Holo-[acyl-carrier protein]; rate law Michaelis-Menten; recombinant; pH 8; concentration(Oleoyl-[acyl-carrier protein]) 1e-05 M, concentration(sn-Glycerol 3-phosphate) 0 to 0.02 M, Vmax 3.3e-06 mol s^-1 g^-1, Km(sn-Glycerol 3-phosphate) 0.0001171 M